BRDT (bromodomain testis associated)
Homo sapiens, CollecTRI2

Regulator class: transcription cofactor
Content: signed links from curated resources and from text mining of abstracts (ExTRI2); counts in brackets are statements of an increase or a decrease

Activated targets (5):
- PLK1 (polo like kinase 1): ExTRI2 (2 up, 0 down); PMID 33257688
- IL26 (interleukin 26): ExTRI2; PMID 31164624
- EIF4EBP1 (eukaryotic translation initiation factor 4E binding protein 1): ExTRI2 (3 up, 0 down); PMID 33125143
- IL17F (interleukin 17F): ExTRI2; PMID 31164624
- MYC (MYC proto-oncogene, bHLH transcription factor): ExTRI2 (3 up, 0 down); PMID 33125143

Repressed targets (3):
- AURKC (aurora kinase C): ExTRI2 (2 up, 1 down); PMID 33257688, 33965371
- CCNA1 (cyclin A1): ExTRI2; PMID 33965371
- LMNA (lamin A/C): ExTRI2; PMID 33965371

Targets with no sign in the literature, given a positive sign by the database's default rules (1):
- APOA1 (apolipoprotein A1): ExTRI2; PMID 25278768
